MNXR152389: R04377

Reaction: UDP + H(+) + a 1,2-diacyl-3-O-(beta-D-Glc-(1->6)-beta-D-Glc)-sn-glycerol = UDP-alpha-D-glucose + Glcbeta1->3acyl2Gro
Mass and charge balanced.
EC numbers: 2.4.1.-; 2.4.1.315 (diglucosyl diacylglycerol synthase (1,6-linking))

The same reaction in each source database:
- ModelSEED rxn06671 (R04377; Diglucosyl diacylglycerol synthase): UDP-glucose + Glcbeta1->3acyl2Gro = UDP + Diglucosyl-diacylglycerol
